LEI121
Homo sapiens, Comparative Toxicogenomics Database, MeSH C000627609

LEI121 binds to protein:
- CNR2 (PMID 29992186)
